Riboflavin Drug Metabolism Action Pathway (SMP0142614, PW144282)

Organism: Homo sapiens
Category: Metabolite Pathway / Drug Action

Compounds and other labels in the diagram
Riboflavin